Pathway: coenzyme F0 biosynthesis
Organism: Mycobacterium tuberculosis (strain CDC 1551 / Oshkosh)

Class: Cofactor biosynthesis

Member: FO synthase, gene fbiC (MT1210), UniProt P9WP76, EC 4.3.1.32, 2.5.1.147
  5-amino-6-(D-ribitylamino)uracil + L-tyrosine + S-adenosyl-L-methionine = 5-amino-5-(4-hydroxybenzyl)-6-(D-ribitylimino)-5,6-dihydrouracil + 2-iminoacetate + 5'-deoxyadenosine + L-methionine + H(+) [RHEA:55200]
  5-amino-5-(4-hydroxybenzyl)-6-(D-ribitylimino)-5,6-dihydrouracil + S-adenosyl-L-methionine = 7,8-didemethyl-8-hydroxy-5-deazariboflavin + 5'-deoxyadenosine + L-methionine + NH4(+) + H(+) [RHEA:55204]
  Cofactors: [4Fe-4S] cluster
  Function: Catalyzes the radical-mediated synthesis of 7,8-didemethyl-8-hydroxy-5-deazariboflavin (FO) from 5-amino-6-(D-ribitylamino)uracil and L-tyrosine.
